Chloroquine
Caenorhabditis elegans, Comparative Toxicogenomics Database, MeSH D002738

Chloroquine results in increased expression of mRNA:
- cyp-35B1, cyp-35B2, cyp-35B3 (PMID 23922869)
